Organism: Homo sapiens
Source: HPMR, subclass

Members (42):
AGR2, ATP6AP2, ATRN, BEX3, CD300LB, CD36, CD44, CD47, CNTN1, FCGR3A, FCGR3B, GPC1, HFE, HHIP, HMMR, IZUMO1, LANCL1, LY96, MAGED1, MEGF11, MGRN1, NCSTN, OGFR, OPCML, PLAUR, PROCR, RELL1, RELL2, RTN4R, SCARF1, SEZ6L2, SIGMAR1, SORT1, STAB2, STRA6, TFR2, TFRC, TGFBR3, TMEFF1, TMEM11, TREM1, TREM2

Category: Transferrin Receptors